Text mining of the figure suggests these Homo sapiens genes: CCNF, CDK2, ATM, ATR, FAS, BID, E2F1, MYC, BAX, CASP3, CASP9, PIGS, MDM2, PML, FER, PTEN, TSC2, COP1, SIAH1

Caption: Significant dysregulation of P53 pathway in urothelial cells exposed to either S. haematobium or S. mansoni eggs for 24 hours. P53 pathway highlighting upregulated or downregulated genes in red or green, respectively. Genes affected by S. mansoni or S. haematobium are indicated by blue or red squares, respectively. Adapted from map04115 p53 signaling pathway, KEEG Database–.
Paper: Differential responses of epithelial cells from urinary and biliary tract to eggs of Schistosoma haematobium and S. mansoni. Rafael Nacif-Pimenta, et al. Sci Rep. 2019;9:10731. PMC6656753, F5
Pathway figure: Significant dysregulation of P53 pathway in urothelial cells exposed to either S
